# UDP-apiose/xylose synthase
KEGG ortholog K12449
Symbol: AXS

[Reactions catalysed]
  UDP-glucuronate <=> UDP-D-xylose + CO2 (R01384)
  UDP-glucuronate <=> UDP-apiose + CO2 (R01386)

[Pathways]
  Amino sugar and nucleotide sugar metabolism (map00520)
  Metabolic pathways (map01100)
  Biosynthesis of nucleotide sugars (map01250)

[Genes in model organisms]
  Arabidopsis thaliana (thale cress): AXS2, AXS1
  Oryza sativa japonica (Japanese rice): OsJ_04912

[References]
  Molhoj M et al. The biosynthesis of the branched-chain sugar d-apiose in plants: functional cloning and characterization of a UDP-d-apiose/UDP-d-xylose synthase from Arabidopsis. Plant J 35:693-703 (2003) doi:10.1046/j.1365-313X.2003.01841.x
